stattic
Rattus norvegicus, Comparative Toxicogenomics Database, MeSH C517409

Interactions in context:
- stattic inhibits the reaction [EDN1 protein results in increased expression of CCND1 mRNA] (PMID 30670587)
- stattic inhibits the reaction [EDN1 protein results in increased expression of CCND1 protein] (PMID 30670587)
- stattic inhibits the reaction [EDN1 protein results in increased expression of SKP2 mRNA] (PMID 30670587)
- stattic inhibits the reaction [EDN1 protein results in increased expression of SKP2 protein] (PMID 30670587)
- stattic inhibits the reaction [zoniporide results in increased phosphorylation of STAT3 protein] (PMID 20942815)

Effects on cell and tissue processes:
- stattic results in decreased ATP biosynthetic process, in Basophils, Cell Line, Tumor (PMID 24582310)
- stattic inhibits the reaction [EDN1 protein results in increased G1/S transition of mitotic cell cycle], in Astrocytes, Cells, Cultured (PMID 30670587)
- stattic results in decreased oxidative phosphorylation, in Basophils, Cell Line, Tumor (PMID 24582310)
